SCF (Skp1-Cullin-F-box) ubiquitin-ligase

Organism: Plasmodium falciparum 3D7
Source: Malaria Parasite Metabolic Pathways (MPMP)

Proteins in the map:
- Calcyclin binding protein: PF3D7_0933200 (calcyclin binding protein, putative)
- Calcyclin Binding protein: PF3D7_1238100 (calcyclin binding protein, putative)
- Cullin1: PF3D7_0629800 (cullin-2, putative); PF3D7_0811000 (cullin-1, putative)
- Det1: PF3D7_1413700 (De-etiolated protein 1, Det1)
- E1 (EC 6.2.1.45): PF3D7_0817000 (NEDD8-activating enzyme E1 catalytic subunit, putative); PF3D7_1225800 (ubiquitin-activating enzyme E1)
- E2 (EC 2.3.2.23): PF3D7_0921000 (ubiquitin-conjugating enzyme E2, putative); PF3D7_1203900 (ubiquitin-conjugating enzyme E2)
- E2 (EC 6.3.2.19): PF3D7_1245300 (NEDD8-conjugating enzyme UBC12, putative)
- F-box: PF3D7_0614700 (f-box protein fbxo6, putative); PF3D7_0619700 (f-box protein fbxo1, putative); PF3D7_1123200 (F-box protein FBXL2, putative); PF3D7_1247000 (F-box only protein 9 homolog, putative)
- Nedd8: PF3D7_1313000 (ubiquitin-like protein nedd8 Get5)
- RBX (EC 6.3.2.19): PF3D7_0312100 (E3 ubiquitin-protein ligase, putative); PF3D7_0319100 (E3 ubiquitin-protein ligase RBX1, putative)
- Sgt1: PF3D7_0933200 (calcyclin binding protein, putative)
- Skp1: PF3D7_1367000 (suppressor of kinetochore protein 1, putative)
- ubiquitin: PF3D7_0505800 (small ubiquitin-related modifier); PF3D7_0815700 (apicoplast ubiquitin-like protein aubl); PF3D7_1314800 (ubiquitin-like protein, putative); PF3D7_1365900 (ubiquitin-60S ribosomal protein L40)
- UCH54 (EC 3.4.19.12): PF3D7_1117100 (ubiquitin carboxyl-terminal hydrolase uch54)
- UCHL3 (EC 3.4.19.12): PF3D7_1460400 (ubiquitin carboxyl-terminal hydrolase isozyme L3)

Category: Biochemistry > Post-translational - Ubiquitin-dependent processes
